# MTRR
Organism: Homo sapiens
Identifier: Q9UBK8
Protein name: Methionine synthase reductase

Regulation collected from pathway and interaction resources:
AR (Androgen receptor) regulates transcription of MTRR [HTRIdb; PMID 20610535]
Small molecules without a cited paper, each acts on MTRR: 5386 [CancerDrugsDB]
Binding partners, no direction known: MTR [DIP, HINT; PMID 16769880, 17477549]

Intercellular roles and location: intracellular